Data-Driven Discovery of Extravasation Pathway in Circulating Tumor Cells
Data-Driven Discovery of Extravasation Pathway in Circulating Tumor Cells. S. Yadavalli, et al. Sci Rep. 2017;7:43710. PMC5337960, F7

Regulatory network depicting molecular interactions of EMT genes in CTCs across three cancers. The epithelial markers reported in our dataset are represented in green ovals; mesenchymal markers in red ovals. The yellow ovals represent other key EMT molecules reported in literature but not identified in our dataset.

Automatic matches of the figure's words to Homo sapiens gene names (unchecked): TCF3, PDGFD, RAF1, FGF20, ABCC3, RBPJ, SRGN, CSF2RB, MAML1, TAGLN, CTNNB1, DVL1, CD9, MSN, CXCR4, FGF18, PIK3CG, IGFBP5, WNT5A, PIK3CB, ADAM17, STAT3, FYN, FZD1, FUT2, SLC2A3, GSK3B, JAM3, ID2, PDGFRB, ETS1, FZD4, GAB1, PTPN11, F11R, DDR2, HIF1A, VCAN, EGR1, SMO, IL10RA, PIK3CD, GRB2, HES1, NOTCH1, MYC, LCN2, APC, TUBA1A, EGFR, TNS1, NRAS, SDC4, FRS2, PIK3CA, SNAI1, AXIN1, DSP, GNG11, SMAD2, SMAD3, SNAI2, PIK3R1, AKT1, PIK3R2, TCF4, SYNM, KRT18, TGFBR2, BCL9, JUP, HGF, MYLK, VIM, PTPRC, CDH2, EGF, XBP1, SMAD4, F13A1, TOB1, FHL1, MMP9, SPARC, EFEMP2, CDH1, SMURF1, EZR, ZEB2, TNC, RHOA, LOX, GSC, DTX4, CD46, HMGA2, ZEB1, TGFBR1, MYL9, TUBB6, FOXC2, MMP2
